5-carboxy-1-(5-O-phospho-beta-D-ribofuranosyl)pyridin-1-ium-3-carbonyl adenylate (cpd34740) in ModelSEED biochemistry

formula C22H23N6O17P2, charge -3, mass 705.401; SMILES Nc1ncnc2c1ncn2[C@@H]1O[C@H](COP(=O)([O-])OC(=O)c2cc(C(=O)[O-])c[n+]([C@@H]3O[C@H](COP(=O)([O-])[O-])[C@@H](O)[C@H]3O)c2)[C@@H](O)[C@H]1O; InChIKey XFGNNUKNRVMPRK-HISDBWNOSA-K

Synonyms: 5-carboxy-1-(5-O-phospho-beta-D-ribofuranosyl)pyridinium-3-carbonyl adenylate; P2CMN-adenylate(3-); pyridinium-3,5-biscarboxylate mononucleotide adenylate(3-)

MetaCyc CPD-20510; ChEBI 137355

Consumed in:
- L-Cysteine-Desulfurases + 5-carboxy-1-(5-O-phospho-beta-D-ribofuranosyl)pyridin-1-ium-3-carbonyl adenylate <=> AMP + H+ + CPD-20511 (rxn41707)
- PPi + 5-carboxy-1-(5-O-phospho-beta-D-ribofuranosyl)pyridin-1-ium-3-carbonyl adenylate => ATP + H+ + P2CMN (rxn48107)
- 5-carboxy-1-(5-O-phospho-beta-D-ribofuranosyl)pyridin-1-ium-3-carbonyl adenylate + [LarE protein]-L-cysteine <=> AMP + H+ + [LarE protein]-S-[5-carboxy-1-(5-O-phosphono-beta-D-ribofuranosyl)pyridinium-3-carbonyl]-L-cysteine (rxn53760)